DUMP biosynthesis in Mycolicibacterium gilvum (strain PYR-GCK) (Mycobacterium gilvum (strain PYR-GCK))

Class: Pyrimidine metabolism

Sub-pathway: dUMP from dCTP
Step 1 of 1: dCTP deaminase, dUMP-forming, gene dcd (Mflv_0291), UniProt A4T0X9, EC 3.5.4.30
  dCTP + 2 H2O = dUMP + NH4(+) + diphosphate [RHEA:19205]
  Function: Bifunctional enzyme that catalyzes both the deamination of dCTP to dUTP and the hydrolysis of dUTP to dUMP without releasing the toxic dUTP intermediate.
  Evidence for the pathway: by sequence model

Sub-pathway: dUMP from dCTP (dUTP route)
Step 2 of 2: Deoxyuridine 5'-triphosphate nucleotidohydrolase, gene dut (Mflv_3933), UniProt A4TCR4, EC 3.6.1.23
  dUTP + H2O = dUMP + diphosphate + H(+) [RHEA:10248]
  Cofactors: Mg(2+)
  Function: This enzyme is involved in nucleotide metabolism: it produces dUMP, the immediate precursor of thymidine nucleotides and it decreases the intracellular concentration of dUTP so that uracil cannot be incorporated into DNA.
  Evidence for the pathway: by sequence model
